# solute carrier family 25, member 44
KEGG ortholog K15121
Symbol: SLC25A44

Functional classification:
- KEGG Orthology (KO) > Brite Hierarchies > Protein families: signaling and cellular processes > Transporters
- Transporters > Solute carrier family (SLC) > SLC25: Mitochondrial carrier

Genes in model organisms:
- Homo sapiens (human): SLC25A44
- Mus musculus (house mouse): Slc25a44
- Drosophila melanogaster (fruit fly): CG5805
- Caenorhabditis elegans (nematode): F13G3.7, Y43C5B.3
- Arabidopsis thaliana (thale cress): AT1G72820, AT5G15640, AT5G26200
- Rattus norvegicus (rat): Slc25a44
- Danio rerio (zebrafish): slc25a44a, slc25a44b
- Oryza sativa japonica (Japanese rice): 4326984, 4331797, 4334148, 4347193, 4348556

Cross-references:
- TC: 2.A.29

References:
- Haitina T et al. Fourteen novel human members of mitochondrial solute carrier family 25 (SLC25) widely expressed in the central nervous system. Genomics 88:779-90 (2006) doi:10.1016/j.ygeno.2006.06.016
